L-Ala-gamma-D-Glu-Dap (cpd27349) in ModelSEED biochemistry

formula C15H25N4O8, charge -1, mass 390.0; SMILES C[C@H]([NH3+])C(=O)N[C@H](CCC(=O)N[C@@H](CCC[C@@H]([NH3+])C(=O)[O-])C(=O)[O-])C(=O)[O-]; InChIKey FMNCPUGORYYCEM-QCLAVDOMSA-M

Synonyms: L-Ala-D-Glu-meso-A2pm; L-Ala-gamma-D-Glu-diaminopimelate; L-alanyl-gamma-D-glutamyl-meso-2,6-diaminoheptanedioate; L-alanyl-gamma-D-glutamyl-meso-diaminopimelate

MetaCyc L-ALA-GAMMA-D-GLU-DAP

Formed in:
- H2O + L-Ala-gamma-D-Glu-DAP-D-Ala <=> D-Alanine + L-Ala-gamma-D-Glu-Dap (rxn26150, EC 3.4.17.13)
- H2O [inside] + ATP [inside] + L-Ala-gamma-D-Glu-Dap [outside] => ADP [inside] + Phosphate [inside] + H+ [inside] + L-Ala-gamma-D-Glu-Dap [inside] (rxn45501, EC 7.4.2.f)
Consumed in:
- H2O + L-Ala-gamma-D-Glu-Dap <=> meso-2,6-Diaminopimelate + L-alanine-D-glutamate (rxn26484)
- ATP + UDP-MurNAc + L-Ala-gamma-D-Glu-Dap <=> ADP + Phosphate + H+ + UDP-N-acetylmuramoyl-L-alanyl-D-gamma-glutamyl-meso-2-6-diaminopimelate (rxn41830, EC 6.3.2.45)